Regulon: Cobalamin regulon
Species: Rhodobacter sphaeroides 2.4.1
Database: RegPrecise 3
Biological process: Cobalamin biosynthesis
Effector: Adenosylcobalamin
Regulator family: RF00174
Regulog: Cobalamin - Rhodobacterales
Regulator type: RNA regulatory element
Size: 20 genes in 6 operons
Method: comparative genomics reconstruction; positions are relative to the first gene's start codon

Regulated operons:
Operon bluB
  Element: CTTTGTGGCAGGGGT... at -223 (score 92.2)
  bluB (RSP_3218): Cobalamin biosynthesis protein BluB @ 5,6-dimethylbenzimidazole synthase, flavin destructase family
Operon btuF-btuC-btuD
  Element: CGGCTACTCAATCCT... at -373 (score 100.6)
  btuF (RSP_3392): ABC transporter (iron.B12.siderophore.hemin) , periplasmic substrate-binding component
  btuC (RSP_3391): ABC transporter (iron.B12.siderophore.hemin) , permease component
  btuD (RSP_3390): ABC transporter (iron.B12.siderophore.hemin) , ATP-binding component
Operon RSP_0787-pduX-cobD
  Element: CGGAAGGTGCGGGCG... at -293 (score 107.7)
  RSP_0787: hypothetical protein
  pduX (RSP_0788): hypothetical protein
  cobD (RSP_0789): L-threonine 3-O-phosphate decarboxylase (EC 4.1.1.81)
Operon btuB-btuF-btuC-btuD-cbiZ
  Element: TATTGAGGAACGGCT... at -326 (score 129.1)
  btuB (RSP_2402): Outer membrane vitamin B12 receptor BtuB
  btuF (RSP_2403): Vitamin B12 ABC transporter, B12-binding component BtuF
  btuC (RSP_2404): Vitamin B12 ABC transporter, permease component BtuC
  btuD (RSP_2405): Vitamin B12 ABC transporter, ATPase component BtuD
  cbiZ (RSP_2406): Adenosylcobinamide amidohydrolase (EC 3.5.1.90)
Operon cfrX-cobW-cobN-cbiC-cbiL-cbiH
  Element: ACCACTTCCGGCGCG... at -292 (score 75.6)
  cfrX (RSP_2829): Predicted metal-binding protein
  cobW (RSP_2828): CobW GTPase involved in cobalt insertion for B12 biosynthesis
  cobN (RSP_2827): CobN component of cobalt chelatase involved in B12 biosynthesis
  cbiC (RSP_6217): Cobalt-precorrin-8x methylmutase (EC 5.4.1.2)
  cbiL (RSP_2826): Cobalt-precorrin-2 C20-methyltransferase (EC 2.1.1.130)
  cbiH (RSP_2824): Cobalt-precorrin-3b C17-methyltransferase
Operon cbtC-cbiA
  Element: TGTCACGCCGGGCTA... at -275 (score 109.1)
  cbtC (RSP_3186): Predicted cobalt transporter CbtC
  cbiA (RSP_3185): Cobyrinic acid A,C-diamide synthase
